Pathway: XMP biosynthesis via salvage pathway
Organism: Escherichia coli O45:K1 (strain S88 / ExPEC)

Class: Purine metabolism

Sub-pathway: XMP from xanthine
Step 1 of 1: Xanthine-guanine phosphoribosyltransferase, gene gpt (ECS88_0273), UniProt B7MC88, EC 2.4.2.-, 2.4.2.22
  guanine + 5-phospho-alpha-D-ribose 1-diphosphate => GMP + diphosphate [RHEA:25424]
  xanthine + 5-phospho-alpha-D-ribose 1-diphosphate => XMP + diphosphate [RHEA:10800]
  hypoxanthine + 5-phospho-alpha-D-ribose 1-diphosphate => IMP + diphosphate [RHEA:17973]
  Cofactors: Mg(2+)
  Location: Cell inner membrane; Peripheral membrane protein
  Evidence for the pathway: by sequence model
